Pathway figure: Proposed roles of EVs obtained from patients with breast cancer in the migration and invasion of MDA-MB-231 breast cancer cells
Paper: Circulating extracellular vesicles from patients with breast cancer enhance migration and invasion via a Src-dependent pathway in MDA-MB-231 breast cancer cells. Javier Ramírez-Ricardo, et al. Mol Med Rep. 2020 Sep;22(3):1932-1948. PMC7411406, F9
Candidate Homo sapiens genes, from OCR of the figure and alias matching: CTRL, SRC, PTK2

Caption: Proposed roles of EVs obtained from patients with breast cancer in the migration and invasion of MDA-MB-231 breast cancer cells. EVs, extracellular vesicles; Ctrl EVs, EV fractions obtained from healthy women; BC EVs, EV fractions obtained from women with breast cancer; p, phosphorylated; FAK, focal adhesion kinase; MMP, matrix metalloproteinase.
